Complex: ITGAV-ITGB3-LAMA4 complex
Species: Homo sapiens
Database: CORUM
Description: The alpha4 laminin subunit mediates endothelial cell-adhesion through alpha(v)beta3 integrin and that the key site is G1121-1139.
Synonyms: integrin complex
Functions: protein binding; cell adhesion; extracellular matrix
Disease: The G1121-1139 peptide promotes angiogenesis in vivo.
Purification: affinity chromatography technology
Reference: PMID 16824487

Subunits (3):
- ITGAV (integrin subunit alpha V): Integrin alpha-V
- ITGB3 (integrin subunit beta 3): Integrin beta-3
- LAMA4 (laminin subunit alpha 4): Laminin subunit alpha-4
